Pathway figure: Regulatory modules of human thermogenic adipocytes: functional genomics of large cohort and Meta-analysis derived marker-genes
Paper: Regulatory modules of human thermogenic adipocytes: functional genomics of large cohort and Meta-analysis derived marker-genes. Beáta B. Tóth, et al. BMC Genomics. 2021;22:886. PMC8665548, F1
Text mining of the figure suggests these Mus musculus genes: sch, ac, Polk, Abi1

Caption: Interactome and Pathway analyses of the BATLAS and the ProFAT marker-genes. Interactome map of (A) BATLAS and (B) ProFAT brown and white marker-genes; interaction score confidence value: 0.4 (C) Venn diagrams show the pipeline of the expanded gene-set generation; the number of the KEGG and REACTOME pathways enriched by the marker-genes from BATLAS and ProFAT database and the number of the white and brown pathway associated proteins. (D) Venn diagram summarizes the number of proteins determined by the enriched pathways of the BATLAS and ProFAT marker-genes
